Organism: Homo sapiens

Regulation collected from pathway and interaction resources:
- PRKCA (Protein kinase C alpha type) activates [this gene product] [Adhesome, HPRD, HPRD-phos, KEGG, NCI-PID, NetPath, NetworKIN, PhosphoPoint, PhosphoSite, REACH, SIGNOR, SPIKE, Wang, iPTMnet; PMID 10441128, 11042115, 12839565, 1559964, 17570479, 11459228, 12429840, 22609963, 9989263]
- RHOA (Transforming protein RhoA) activates [this gene product] [Adhesome, HINT, HPRD, KEGG, SIGNOR, SPIKE, Wang; PMID 11311142, 12593858, 9565577, 11102529]
- RALA (Ras-related protein Ral-A) activates [this gene product] [BioGRID, HINT, HPRD, KEGG, NetPath, Wang; PMID 9207251, 9688545, 10611224]
- ARF1 (ADP-ribosylation factor 1) activates [this gene product] [Adhesome, HPRD, KEGG, Wang; PMID 16054594, 9688545]
- ARF6 (ADP-ribosylation factor 6) activates [this gene product] [BioGRID, CellTalkDB, HPRD, KEGG, Wang; PMID 12379803, 30944160]
- ACTB (Actin, cytoplasmic 1) inhibits [this gene product] [Adhesome, HPRD, Wang; PMID 11373276]
- ACTN1 (Alpha-actinin-1) inhibits [this gene product] [Adhesome, Wang; PMID 10801846]
- APP (Amyloid-beta precursor protein) acts on [this gene product] [CellTalkDB; PMID 16797788]
- CDC42 (Cell division control protein 42 homolog) activates [this gene product] [HPRD, Wang; PMID 10747870]
- CSNK2A1 (Casein kinase II subunit alpha) acts on [this gene product] [PhosphoSite, iPTMnet; PMID 11171116]
- DNM2 (Dynamin-2) inhibits [this gene product] [Adhesome; PMID 16622417]
- EGFR (Epidermal growth factor receptor) acts on [this gene product] [HPRD, NetPath, PhosphoPoint; PMID 11459228]
- PKN1 (Serine/threonine-protein kinase N1) acts on [this gene product] [HPRD, PhosphoPoint; PMID 11259428]
- PKN3 (Serine/threonine-protein kinase N3) acts on [this gene product] [HPRD, PhosphoPoint, SPIKE; PMID 11259428]
- PRKAA1+PRKAA2+PRKAB1+PRKAB2+PRKAG1+PRKAG2+PRKAG3 complex activates [this gene product] [SIGNOR; PMID 20231899]
- PRKAA2 (5'-AMP-activated protein kinase catalytic subunit alpha-2) activates [this gene product] [PhosphoSite, SIGNOR, iPTMnet; PMID 20231899]
- PRKAG2 (5'-AMP-activated protein kinase subunit gamma-2) acts on [this gene product] [SIGNOR; PMID 20231899]
- RAC1 (Ras-related C3 botulinum toxin substrate 1) activates [this gene product] [Adhesome, HPRD, Wang; PMID 11950936]
- RHEB (GTP-binding protein Rheb) activates [this gene product] [InnateDB, SIGNOR, Wang; PMID 18550814]
- STXBP1 (Syntaxin-binding protein 1) inhibits [this gene product] [DOMINO, HPRD, NetPath, SPIKE, Wang; PMID 14744865]
- VDR (Vitamin D3 receptor) activates [this gene product] [SPIKE; PMID 17433303]
- Signalling regulators without a cited paper, each activates [this gene product]: AVP, CCL5, HGF, IFNG, MARCKS, PRKAB1, PRKCB, PRKCD, PRKCE, PRKCG, PRKCQ, PRKD1, PTH, RALB, SCAMP2, SST, TNF [Wang]; MTG1 [Cui2007, Wang]; PRKACA, RRAS2 [KEGG]
- Signalling regulators without a cited paper, each inhibits [this gene product]: ESR1 [Wang]
- ATF2 (Cyclic AMP-dependent transcription factor ATF-2) induces transcription of [this gene product] [ExTRI, NTNU.Curated; PMID 23689131]
- CEBPA (CCAAT/enhancer-binding protein alpha) induces transcription of [this gene product] [ExTRI, NTNU.Curated, PAZAR, ReMap, DoRothEA confidence B; PMID 19950202]
- CTNNB1 (Catenin beta-1) induces transcription of [this gene product] [Pavlidis2021, TRRUST; PMID 20442281]
- EWSR1 (RNA-binding protein EWS) induces transcription of [this gene product] [ExTRI, NTNU.Curated; PMID 16964281]
- FLI1 (Friend leukemia integration 1 transcription factor) induces transcription of [this gene product] [ExTRI, NTNU.Curated; PMID 16964281]
- FOXP3 (Forkhead box protein P3) regulates transcription of [this gene product] [HTRIdb; PMID 20554955]
- NFATC2 (Nuclear factor of activated T-cells, cytoplasmic 2) induces transcription of [this gene product] [ExTRI, GEREDB, NTNU.Curated; PMID 16500900]
- PGR (Progesterone receptor) induces transcription of [this gene product] [ExTRI, NTNU.Curated, ReMap, TRRUST, DoRothEA confidence B; PMID 21284604]
- RXRA (Retinoic acid receptor RXR-alpha) induces transcription of [this gene product] [DoRothEA-A, ExTRI, GEREDB, HTRI, HTRIdb, IntAct, NTNU.Curated, TRRUST, DoRothEA confidence A; PMID 17433303]
- SP1 (Transcription factor Sp1) induces transcription of [this gene product] [ExTRI, NTNU.Curated; PMID 19994725]
- TCF4 (Transcription factor 4) induces transcription of [this gene product] [TRRUST, DoRothEA confidence D; PMID 20442281]
- TCF7L2 (Transcription factor 7-like 2) induces transcription of [this gene product] [Pavlidis2021, ReMap, DoRothEA confidence D; PMID 20442281]
- VDR (Vitamin D3 receptor) induces transcription of [this gene product] [DoRothEA-A, ExTRI, GEREDB, HTRI, HTRIdb, IntAct, NTNU.Curated, ReMap, TRRUST, DoRothEA confidence A; PMID 17433303]
- hsa-miR-122a;hsa-miR-122 targets the mRNA of [this gene product] [miRTarBase; PMID 32337269]
- hsa-miR-4496 targets the mRNA of [this gene product] [miRTarBase; PMID 32725633]
- hsa-miR-638 targets the mRNA of [this gene product] [miRTarBase; PMID 26250158]
- Small molecules without a cited paper, each acts on [this gene product]: 2733526 [CancerDrugsDB]
- Phosphorylation at Ser2 by PRKCA [HPRD, KEA, NCI-PID, PhosphoSite, SIGNOR; PMID 10441128, 12429840, 9989263]
- Phosphorylation at Thr147 by PRKCA [HPRD, KEA, NCI-PID, PhosphoSite, REACH, SIGNOR; PMID 10441128, 17570479, 12429840, 22609963, 9989263]
- Phosphorylation at Ser505 by PRKAG2 [PhosphoSite, SIGNOR; PMID 20231899]; PRKAG1 [PhosphoSite, SIGNOR; PMID 20231899]; PRKAG3 [PhosphoSite, SIGNOR; PMID 20231899]; PRKAA1 [PhosphoSite, SIGNOR; PMID 20231899]; PRKAB1 [PhosphoSite, SIGNOR; PMID 20231899]; PRKAB2 [PhosphoSite, SIGNOR; PMID 20231899]; PRKAA2 [PhosphoSite, SIGNOR; PMID 20231899]
- Phosphorylation at Ser561 by PRKCA [HPRD, KEA, NCI-PID, PhosphoSite, SIGNOR; PMID 10441128, 17570479, 12429840, 9989263]
- Phosphorylation at Ser610 by CSNK2A1 [PhosphoSite]
- Phosphorylation at Ser611 by CSNK2A1 [PhosphoSite]
- Binding partners, no direction known: CAV1 [Adhesome, HPRD, NetPath, SPIKE, Wang; PMID 10090765, 12429840]; CFL1 [Adhesome, SPIKE; PMID 17853892]; PEA15 [HINT, HPRD, Lit-BM-17; PMID 10926929, 24710276, 18541525]; PIP5K1C [Adhesome, Wang; PMID 11032811]; PLCG1 [Adhesome, DOMINO; PMID 19323535]; [this gene product] [HINT, HPRD, NetPath; PMID 32042197, 12376551, 10611224, 11459228, 12429840, 14744865]

Intercellular roles and location: intracellular, receptor
NetPath pathways: Epidermal growth factor receptor (EGFR); Thyroid-stimulating hormone (TSH)

Target: PLD1
Identifier: Q13393
Protein name: Phospholipase D1